# Diglucosyldiacylglycerol
KEGG compound C06040
Also called: beta-Gentiobiosyldiacylglycerol; Glc-beta1->6Glc-beta1->3acyl2Gro; Glcbeta1->6Glcbeta1->3acyl2Gro; 1,2-Diacyl-3-O-[beta-D-glucopyranosyl-(1->6)-O-beta-D-glucopyranosyl]-sn-glycerol

## Properties
Formula: C17H26O15R2

## Reactions
3-D-Glucosyl-1,2-diacylglycerol + UDP-glucose <=> Diglucosyldiacylglycerol + UDP (R04377, EC 2.4.1.315)
Phosphatidylglycerol + Diglucosyldiacylglycerol <=> 1,2-Diacyl-sn-glycerol + Glycerophosphoglycoglycerolipid (R05081, EC 2.7.8.20)
Diglucosyldiacylglycerol + UDP-glucose <=> Triglucosyldiacylglycerol + UDP (R10807, EC 2.4.1.315)

## Pathways
Glycerolipid metabolism (map00561)
Metabolic pathways (map01100)

## Classification
Lipids > GL  Glycerolipids > GL05 Glycosyldiradylglycerols > GL0501 Glycosyldiacylglycerols

## Comment
Generic compound in reaction hierarchy
Same as: G13182

## Cross-references
PubChem: 8311
